Chareyron2009 - Mixed immunotherapy and chemotherapy of tumors Feedback design and model updating schemes (BioModels MODEL2001160002)

Mixed immunotherapy and chemotherapy of tumors: feedback design and model updating schemes.
Chareyron S1, Alamir M.
Author information
Abstract

In this paper, a recently developed model governing the cancer growth on a cell population level with combination of immune and chemotherapy is used to develop a reactive (feedback) mixed treatment strategy. The feedback design proposed here is based on nonlinear constrained model predictive control together with an adaptation scheme that enables the effects of unavoidable modeling uncertainties to be compensated. The effectiveness of the proposed strategy is shown under realistic human data showing the advantage of treatment in feedback form as well as the relevance of the adaptation strategy in handling uncertainties and modeling errors. A new treatment strategy defined by an original optimal control problem formulation is also proposed. This new formulation shows particularly interesting possibilities since it may lead to tumor regression under better health indicator profile.
Publication: Mixed immunotherapy and chemotherapy of tumors: feedback design and model updating schemes. | Chareyron S, Alamir M | Journal of theoretical biology , 6/ 2009 , Volume 258 , Issue 3 , pages: 444-454 , PubMed ID: 18655792 | CNRS/GIPSA-Lab/University of Grenoble, BP 46, Domaine Universitaire, rue de la Houille Blanche, 38400 Saint Martin d'Hères, France. [e-mail removed] | In this paper, a recently developed model governing the cancer growth on a cell population level with combination of immune and chemotherapy is used to develop a reactive (feedback) mixed treatment strategy. The feedback design proposed here is based on nonlinear constrained model predictive control together with an adaptation scheme that enables the effects of unavoidable modeling uncertainties to be compensated. The effectiveness of the proposed strategy is shown under realistic human data showing the advantage of treatment in feedback form as well as the relevance of the adaptation strategy in handling uncertainties and modeling errors. A new treatment strategy defined by an original optimal control problem formulation is also proposed. This new formulation shows particularly interesting possibilities since it may lead to tumor regression under better health indicator profile.

Format: SBML (L2V4)

Annotations: isDescribedBy (2 statements); PubMed 18655792; #; hasTaxon (1 statement); Taxonomy Homo sapiens; hasProperty (1 statement); Mathematical Modelling Ontology Ordinary differential equation model; isDerivedFrom (4 statements); Mathematical Modelling Ontology Ordinary differential equation model; Taxonomy Homo sapiens; #; PubMed 16153659